4 reactions in ModelSEED biochemistry, ordered through shared intermediates.

1. O2 + H+ + Paromamine => H2O2 + 6'-Dehydro-6'-oxoparomamine
  paromamine:oxygen oxidoreductase, rxn15850; EC 1.1.3.-, 1.1.3.43
2. 2-Oxoglutarate + Neamine <=> L-Glutamate + 6'-Dehydro-6'-oxoparomamine
  glutamate--6'-oxoparomanine aminotransferase, rxn23419; EC 2.6.1.-, 2.6.1.93; dG'0 1.4 +/- 0.5 kcal/mol (eQuilibrator)
3. PRPP + Neamine <=> PPi + 5''-Phosphoribostamycin
  5-phospho-alpha-D-ribose 1-diphosphate:neamine phosphoribosyltransferase, rxn15852; EC 2.4.2.-, 2.4.2.49; dG'0 -3.7 +/- 0.6 kcal/mol (eQuilibrator)
4. H2O + 5''-Phosphoribostamycin => Phosphate + Vistamycin
  5''-phosphoribostamycin phosphohydrolase, rxn15853; EC 3.1.3.-, 3.1.3.88; dG'0 -6.5 +/- 0.3 kcal/mol (eQuilibrator)

These steps belong to the MetaCyc pathway ribostamycin biosynthesis.
Classes: Antibiotic Biosynthesis; Secondary Metabolite Biosynthesis
Contained in: superpathway of butirocin biosynthesis; superpathway of neomycin biosynthesis